Na+-translocating NADH:ubiquinone oxidoreductase subunit Nrq1 Na+-translocating NADH:ubiquinone oxidoreductase alpha subunit (nqrA, PA2999)

Organism: Pseudomonas aeruginosa PAO1
Location: Outer Membrane Vesicle
General function: generation of precursor metabolites and energy, sodium ion transport, oxidation-reduction process
Specific function: oxidoreductase activity, acting on NAD(P)H, quinone or similar compound as acceptor

Gene Ontology:
Function: oxidoreductase activity, acting on NAD(P)H, quinone or similar compound as acceptor
Process: generation of precursor metabolites and energy; sodium ion transport; oxidation-reduction process